Organism: Homo sapiens
Source: DisGeNet, disease

Members (3):
- FGF9, GDF5, NOG

Category: Multiple synostosis syndrome